Pyridoxal 5'-phosphate biosynthesis in Desulforudis audaxviator (strain MP104C)

Class: Cofactor biosynthesis

Member: Pyridoxal 5'-phosphate synthase subunit PdxT, gene pdxT (Daud_0010), UniProt B1I158, EC 4.3.3.6, 3.5.1.2
  aldehydo-D-ribose 5-phosphate + D-glyceraldehyde 3-phosphate + L-glutamine = pyridoxal 5'-phosphate + L-glutamate + phosphate + 3 H2O + H(+) [RHEA:31507]
  L-glutamine + H2O = L-glutamate + NH4(+) [RHEA:15889]
  Evidence for the pathway: by sequence model
